Organism: Methylacidiphilum infernorum (isolate V4) (Methylokorus infernorum (strain V4))

Sub-pathway: dUMP from dCTP (dUTP route)
Step 1 of 2: dCTP deaminase, gene dcd (Minf_0086), UniProt B3DX06, EC 3.5.4.13
  dCTP + H2O + H(+) = dUTP + NH4(+) [RHEA:22680]
  Evidence for the pathway: by sequence model

Pathway: dUMP biosynthesis (pyrimidine metabolism) in Methylacidiphilum infernorum (isolate V4) (Methylokorus infernorum (strain V4)).
